Organism: Homo sapiens
Source: Exocarta, tissue

Members (252):
- A1BG, A2M, ACAD8, ACTB, ADAM10, ADAM9, AFDN, AFM, AGL, AGR2, AHSG, AKR1C1, ALB, ALDH18A1, ALDOC, AMBP, ANAPC1, ANKRD18B, ANXA11, ANXA2, ANXA4, ANXA5, ANXA7, AP3S2, APOA2, APOE, APOH, APP, AR, ARF1, ARHGEF18, ATP1A1, ATP1B1, ATP6V1H, B3GNT2, BACH2, BICDL2, BROX, C1RL, C3, CACNA1S, CAMTA1, CAV1, CAV2, CBR1, CCL22, CD44, CD81, CDC42, CDH11
- CHMP1B, CHMP2A, CHMP6, CLDN3, CLIC1, CLTC, COL6A1, COL6A2, COL6A3, COL7A1, CP, CPD, CPNE5, CPNE8, DAG1, DNAH12, DNAJB3, DPEP3, DPP4, DSG2, EDIL3, EEF2, EIF4A3, ENO2, EPB41L2, EPS8L3, ERVK-6, EVA1A, F10, F2, F2R, F5, FADD, FAM120B, FHIP1B, FLNA, FLNC, FLOT2, FN1, FSD2, G6PD, GAPDH, GLIPR2, GNA11, GNA13, GNAI1, GNAI2, GNAI3, GNAQ, GNAS
- GNB1, GRB2, H1-2, H2AC4, H4C4, H4C7, HBA2, HIVEP3, HLA-A, HLA-DRA, HLA-DRB1, HOXB7, HP, HPX, HSP90AB1, HSPA1A, HSPA5, HSPA8, HSPB1, HTRA3, IBTK, IFITM3, IGSF8, INS, INSM2, ITGA1, ITGA3, ITGA6, ITGB1, ITGB3, ITM2B, JAM3, JUP, KRT1, KRT10, KRT2, KRT31, KRT6B, KRT9, LAMB1, LAMC1, LANCL2, LDLR, LEPR, LGALS3BP, LGALS7B, LIN7A, LTF, M6PR, MAGI3
- MAN2B1, MAP2K6, MAT1A, MET, MFGE8, MITD1, MUC5AC, MVP, MYO15A, MYOF, NAT8L, NEDD4L, NHERF1, NID2, NOP2, NRAS, NRP1, OBP2A, OPRL1, OR2T8, PDCD6IP, PEX1, PGLYRP2, PKD2, PLA2G2A, PLEK, PPIA, PRDX1, PRSS23, PSTPIP1, PTGFRN, PTPN23, RAB14, RAB5A, RAB5B, RAB5C, RAB9B, RAC1, RAP1B, RBP4, RDX, RELN, RHOA, RHOG, RNASEH2A, RNF149, RPS27A, RPTN, RRAS, RRM2
- RRP9, RTN4R, SCARB1, SCN5A, SDCBP, SERINC5, SLC10A3, SLC16A1, SLC35D3, SLC3A2, SMCHD1, SNTA1, SNX1, SOX18, SPATA21, STOM, STX4, STXBP1, SYN2, TARBP1, TDRD9, TERF2IP, TFG, TFRC, TGFBI, THBS1, TMEM59, TNC, TNFAIP2, TNFRSF21, TPI1, TRANK1, TRPV4, TSG101, TTR, TUBA1A, TUBB1, TUT4, UMOD, VCF1, VPS28, VPS37B, VPS37C, VPS4A, VRK3, VTN, WEE1, YWHAG, YWHAZ, ZBTB10
- ZNF205, ZP3

Category: Hepatocellular carcinoma cells